Pathway figure: DEGs involved in the flavonoids and chlorophyll biosynthetic pathway
Paper: The Chemical Composition and Transcriptome Analysis Reveal the Mechanism of Color Formation in Tea (Camellia sinensis) Pericarp. Yueyang Du, et al. Int J Mol Sci. 2023 Sep;24(17). PMC10487661, F6
Candidate Homo sapiens genes, from OCR of the figure and alias matching: PAM, LRIT1, SHCBP1, LYST, PTPRF, F8, F9

Caption: DEGs involved in the flavonoids and chlorophyll biosynthetic pathway. (A) DEGs involved in the flavonoids biosynthetic pathway; (B) DEGs involved in the chlorophyll biosynthetic pathway. Heat maps were created based on average expression levels (FPKM values). The color scale represents the FPKM value. Red indicates high expression, and green indicates low expression. BT is ‘Baitang’ (purple pericarp), JX is ‘Jinxuan’ (green pericarp), ZB is ‘Zhongbaiyihao’ (white pericarp). PAL, Phenylalanine ammonia-lyase; C4H, Cinnamate 4-hydroxylase; 4CL, 4-coumarate-CoAligase; HCT, Hydroxycinnamoyl-CoA shikimate/quinatehydroxy-cinnamoyltransferase; CCR, Cinnamoyl Co-A reductase; CoAOMT, Caffeoyl coenzyme A O-methyltransferase; CHS, Chalcone synthase; CHI, Chalcone isomerase; FLS, Flavonol synthase; F3’H, Flavonoid 3′-hydroxylase; F3’5’H, Flavonoid 3′5′-hydroxylase; DFR, Dihydroflavonol 4-reductase; LAR, Leucoanthocyanidin reductase; ANS, Anthocyanidin synthase; HEMA, Glutamyl-tRNA reductase; HEML, glutamate 1-semialdehyde aminotransferase; HEMB, porphobilinogen synthase; HEME, Uroporphyrinogen III decarboxylase; GUN5, Genome Uncoupled 5
